Pathway: hyaluronan biosynthesis
Organism: Xenopus laevis (African clawed frog)

Class: Glycan biosynthesis

Member: Hyaluronan synthase 1, gene has1, UniProt P13563, EC 2.4.1.212
  [hyaluronan](n) + UDP-N-acetyl-alpha-D-glucosamine = N-acetyl-beta-D-glucosaminyl-(1->4)-[hyaluronan](n) + UDP + H(+) [RHEA:20465] PMID:9442026
  N-acetyl-beta-D-glucosaminyl-(1->4)-[hyaluronan](n) + UDP-alpha-D-glucuronate = [hyaluronan](n+1) + UDP + H(+) [RHEA:12528] PMID:9442026
  Cofactors: Mg(2+)
  Location: Membrane; Multi-pass membrane protein
  Function: Catalyzes the addition of GlcNAc or GlcUA monosaccharides to the nascent hyaluronan polymer. Therefore, it is essential for the synthesis of hyaluronan, a major component of most extracellular matrices that has a structural role in tissue architecture and regulates cell adhesion, migration and differentiation. Also able to catalyze the synthesis of chito-oligosaccharide depending on the substrate.
  Evidence for the pathway: experimental (PMID:9442026)
Member: Hyaluronan synthase 2, gene has2, UniProt O57427, EC 2.4.1.212
  [hyaluronan](n) + UDP-N-acetyl-alpha-D-glucosamine => N-acetyl-beta-D-glucosaminyl-(1->4)-[hyaluronan](n) + UDP + H(+) [RHEA:20465]
  N-acetyl-beta-D-glucosaminyl-(1->4)-[hyaluronan](n) + UDP-alpha-D-glucuronate => [hyaluronan](n+1) + UDP + H(+) [RHEA:12528]
  Cofactors: Mg(2+)
  Location: Cell membrane; Multi-pass membrane protein. Endoplasmic reticulum membrane; Multi-pass membrane protein. Vesicle. Golgi apparatus membrane; Multi-pass membrane protein. Lysosome
  Function: Catalyzes the addition of GlcNAc or GlcUA monosaccharides to the nascent hyaluronan polymer. Therefore, it is essential to hyaluronan synthesis a major component of most extracellular matrices that has a structural role in tissues architectures and regulates cell adhesion, migration and differentiation (By similarity). This is one of three isoenzymes responsible for cellular hyaluronan synthesis and it is particularly responsible for the synthesis of high molecular mass hyaluronan (By similarity).
  Evidence for the pathway: by similarity
Member: Hyaluronan synthase 3, gene has3, UniProt O57426, EC 2.4.1.212
  [hyaluronan](n) + UDP-N-acetyl-alpha-D-glucosamine => N-acetyl-beta-D-glucosaminyl-(1->4)-[hyaluronan](n) + UDP + H(+) [RHEA:20465]
  N-acetyl-beta-D-glucosaminyl-(1->4)-[hyaluronan](n) + UDP-alpha-D-glucuronate => [hyaluronan](n+1) + UDP + H(+) [RHEA:12528]
  Cofactors: Mg(2+)
  Location: Cell membrane; Multi-pass membrane protein. Golgi apparatus membrane; Multi-pass membrane protein. Golgi apparatus, trans-Golgi network membrane; Multi-pass membrane protein. Cytoplasmic vesicle
  Evidence for the pathway: by similarity
